Pathway figure: Schematic illustration of reactive oxygen species (ROS)-mediated activation of various cell signaling pathways in the skin
Paper: An Outlook on Platinum-Based Active Ingredients for Dermatologic and Skincare Applications. Shining Li, et al. Nanomaterials (Basel). 2024 Aug;14(15). PMC11314049, F5
Automatic matches of the figure's words to Homo sapiens gene names (unchecked): SRF, ATF2, BCL2

Caption: (a) Schematic illustration of reactive oxygen species (ROS)-mediated activation of various cell signaling pathways in the skin. Reproduced with permission [130]. Copyright 2006, Elsevier. (b) Schematic illustration of the protective effects of nano-sized platinum (nano-Pt) materials in UV-induced inflammation in the skin
